Pathway figure: Signaling Overlap between the Golgi Stress Response and Cysteine Metabolism in Huntington’s Disease
Paper: Signaling Overlap between the Golgi Stress Response and Cysteine Metabolism in Huntington’s Disease. Bindu D. Paul. Antioxidants (Basel). 2021 Sep;10(9):1468. PMC8465517, F4
Text mining of the figure suggests these Homo sapiens genes: SP1, ATF4, EIF2A

Caption: The Golgi stress response and its intersection with redox homeostasis in Huntington’s disease (HD). (a) Golgi stress response in normal cells. Golgi stress activates PERK, which phosphorylates eIF2α to inhibit general protein synthesis. Only mRNAs such as ATF4 are translated. ATF4 regulates amino acid homeostasis and one of the genes induced by ATF4 is CTH (which encodes the biosynthetic enzyme for cysteine, also called CSE). CSE utilizes cysteine to produce the gaseous signaling molecule hydrogen sulfide (H2S). H2S signals by a post-translational modification termed sulfhydration/persulfidation and modulates the activity of target proteins. H2S stimulates cystine uptake by the cystine transporter, leading to increased cysteine levels in cells. ATF4 also regulates expression of SLC7A11 (xCT), a subunit of the cystine transporter, by activating its transcription through heterodimerization with Nrf2, a master regulator of redox homeostasis. (b) Harnessing the Golgi stress response to elicit cytoprotection in HD. Normal cells express CSE and ATF4 during basal conditions and during stress to produce cysteine. Cysteine is also imported into cells via the cystine transporter, Xc-. In HD, both basal expression of CSE (regulated by specificity protein1, SP1) as well as stress-induced expression of CSE and the xCT subunit of the cystine transporter by ATF4 are compromised, causing a cysteine deficit which leads to decreased H2S levels and sulfhydration. When cells are treated with monensin, a Golgi stressor, CSE is induced via the PERK/ATF4 pathway to increase cysteine and H2S levels and mediate cytoprotection.
